ZMYM3: innate immunity interactions
Curated in InnateDB. Organism: Homo sapiens.

APP physically associates with ZMYM3 (physical association). protein array, PMID 21832049